MNXR164520: reaction in the MetaNetX namespace

Reaction: an [RCR-type E3 ubiquitin transferase]-L-cysteine (MNXM1089816) + a [protein]-3-O-ubiquitinyl-L-threonine (MNXM744009) = an [RCR-type E3 ubiquitin transferase]-S-ubiquitinyl-L-cysteine (MNXM1089824) + L-threonine residue (MNXM729162)
Mass and charge balanced.

The same reaction in each source database:
- MetaCyc RXN-19964: an [RCR-type E3 ubiquitin transferase]-S-ubiquitinyl-L-cysteine + a [protein]-L-threonine => an [RCR-type E3 ubiquitin transferase]-L-cysteine + a [protein]-3-O-ubiquitinyl-L-threonine
